EC 3.5.1.108: UDP-3-O-acyl-N-acetylglucosamine deacetylase (BRENDA) (part 1 of 8)
Reaction: UDP-3-O-[(3R)-3-hydroxymyristoyl]-N-acetyl-alpha-D-glucosamine + H2O = UDP-3-O-[(3R)-3-hydroxymyristoyl]-alpha-D-glucosamine + acetate
Class: Hydrolases > Acting on carbon-nitrogen bonds, other than peptide bonds > In linear amides
Synonyms: deacetylase, deacetylase LpxC, DHTase, EnvA protein, LpxC, LpxC deacetylase, LpxC enzyme, LpxC protein, UDP-(3-O-(R-3-hydroxymyristoyl))-N-acetylglucosamine deacetylase, UDP-(3-O-acyl)-N-acetylglucosamine deacetylase, UDP-3-O-((R)-3-hydroxymyristoyl)-N-acetylglucosamine deacetylase, UDP-3-O-(acyl)-N-acetylglucosamine deacetylase, UDP-3-O-(R-3-hydroxyacyl)-N-acetylglucosamine deacetylase, UDP-3-O-(R-3-hydroxymyristoyl)-GlcNAc deacetylase, UDP-3-O-(R-3-hydroxymyristoyl)-N-acetylglucosamine deacetylase, UDP-3-O-(R-3-hydroxymyristoyl)-Nacetylglucosamine deacetylase, UDP-3-O-acyl-GlcNAc deacetylase, UDP-3-O-acyl-N-acetylglucosamine deacetylase, UDP-3-O-[R-3-hydroxymyristoyl]-GlcNAc deacetylase, UDP-3-O-[R-3-hydroxymyristoyl]-GlcNAc deacetylase enzyme, uridine diphosphate-(3-O-(R-3-hydroxymyristoyl))-N-acetylglucosamine deacetylase, zinc deacetylase LpxC
BRENDA pathways: lipid A biosynthesis
MetaCyc pathways: lipid IVA biosynthesis (2,3-diamino-2,3-dideoxy-D-glucopyranose-containing); lipid IVA biosynthesis (E. coli); lipid IVA biosynthesis (H. pylori); lipid IVA biosynthesis (P. gingivalis); lipid IVA biosynthesis (P. putida); lipid IVA biosynthesis (Vibrio cholerae serogroup O1 El Tor); lipid IVA biosynthesis (generic)
KEGG pathways: Lipopolysaccharide biosynthesis

Sorensen, P.G.; Lutkenhaus, J.; Young, K.; Eveland, S.S.; Anderson, M.S.; Raetz, C.R.H. Regulation of UDP-3-O-[R-3-hydroxymyristoyl]-N-acetylglucosamine deacetylase in Escherichia coli. The second enzymic step of lipid A biosynthesis (1996), J. Biol. Chem., 271, 25898-25905.
Organisms: Escherichia coli, Escherichia coli SM105
Natural substrates and products: UDP-3-O-((R)-3-hydroxymyristoyl)-N-acetylglucosamine + H2O -> UDP-3-O-((R)-3-hydroxymyristoyl)-D-glucosamine + acetate (first committed step of lipid A biosynthesis, regulation of enzyme activity, overview) [Escherichia coli, Escherichia coli SM105]
Substrates and products: UDP-3-O-((R)-3-hydroxymyristoyl)-N-acetylglucosamine + H2O -> UDP-3-O-((R)-3-hydroxymyristoyl)-D-glucosamine + acetate [Escherichia coli, Escherichia coli SM105]
Names used: UDP-3-O-(R-3-hydroxymyristoyl)-N-acetylglucosamine deacetylase [Escherichia coli]

Fuehrer, F.; Mueller, A.; Baumann, H.; Langklotz, S.; Kutscher, B.; Narberhaus, F. Sequence and length recognition of the C-terminal turnover element of LpxC, a soluble substrate of the membrane-bound FtsH protease (2007), J. Mol. Biol., 372, 485-496.
Organisms: Escherichia coli
Function: metabolism (the membrane-anchored FtsH protease is essential in Escherichia coli as it adjusts the cellular amount of LpxC, the key enzyme in lipopolysaccharide biosynthesis. Both accumulation and depletion of LpxC are toxic to Escherichia coli. By continuous proteolysis of LpxC, FtsH maintains a low concentration of LpxC and, hence, the proper equilibrium between lipopolysaccharide and phospholipids. The C terminus of LpxC is required for turnover. Detailed mutational analysis revealed six non-polar residues in the C terminus of LpxC that are critical for degradation)

Fuehrer, F.; Langklotz, S.; Narberhaus, F. The C-terminal end of LpxC is required for degradation by the FtsH protease (2006), Mol. Microbiol., 59, 1025-1036.
Organisms: Escherichia coli, Escherichia coli W3110 / ATCC 27325
Natural substrates and products: UDP-3-O-((R)-3-hydroxymyristoyl)-N-acetylglucosamine + H2O -> UDP-3-O-((R)-3-hydroxymyristoyl)-D-glucosamine + acetate (the enzyme is involved in lipid A biosynthesis) [Escherichia coli, Escherichia coli W3110 / ATCC 27325]
Substrates and products: UDP-3-O-((R)-3-hydroxymyristoyl)-N-acetylglucosamine + H2O -> UDP-3-O-((R)-3-hydroxymyristoyl)-D-glucosamine + acetate [Escherichia coli, Escherichia coli W3110 / ATCC 27325]
Function: physiological function (the viability of Gram negative bacteria depends on lipid A, which is the anchoring component of lipopolysaccharides in the outer membrane. Lipopolysaccharides provides a permeability barrier to the cell and Escherichia coli mutants affected in lipopolysaccharide biosynthesis are hypersensitive to antibiotics and detergents. Lipid A is the immuno-effective portion of lipopolysaccharide causing a septic shock by Gram negative bacteria. Lipid A and the enzymes involved in lipopolysaccharide biosynthesis are considered to be attractive drug targets. Although LPS is essential, Escherichia coli is unable to tolerate elevated levels of it, which induces accumulation of abnormal membranes. The proper lipopolysaccharide amount depends on the cellular level of the UDP-3-O-(R-3-hydroxymyristoyl)-N-acetylglucosamine deacetylase LpxC, the key enzyme in lipid A synthesis. The membrane-bound protease FtsH controls the level of LpxC via proteolysis. The C-terminus of LpxC contains a signal sequence necessary for FtsH-dependent degradation) [Escherichia coli]
Cloning: Escherichia coli BL21 is used as host for expression of Strep-tagged LpxC protein [Escherichia coli]
Names used: LpxC protein [Escherichia coli]

Buetow, L.; Dawson, A.; Hunter, W.N. The nucleotide-binding site of Aquifex aeolicus LpxC (2006), Acta Crystallogr. Sect. F, 62, 1082-1086.
Organisms: Aquifex aeolicus
Protein: lpxC (O67648)
Crystal structure: crystals of LpxC are grown by hanging-drop vapour diffusion at 20°C, structure of recombinant UDP-3-O-acyl-N-acetylglucosamine deacetylase in complex with UDP, determined to a resolution of 2.2 A. The uracil-binding site is constructed from amino acids that are highly conserved across species. Hydrophobic associations with the Phe155 and Arg250 side chains in combination with hydrogen-bonding interactions with the main chain of Glu154 and the side chains of Tyr151 and Lys227 position the base. The phosphate and ribose groups are directed away from the active site and interact with Arg137, Lys156, Glu186 and Arg250
Names used: UDP-3-O-acyl-N-acetylglucosamine deacetylase

Wang, W.; Maniar, M.; Jain, R.; Jacobs, J.; Trias, J.; Yuan, Z. A fluorescence-based homogeneous assay for measuring activity of UDP-3-O-(R-3-hydroxymyristoyl)-N-acetylglucosamine deacetylase (2001), Anal. Biochem., 290, 338-346.
Organisms: Escherichia coli
Natural substrates and products: UDP-3-O-((R)-3-hydroxymyristoyl)-N-acetylglucosamine + H2O -> UDP-3-O-((R)-3-hydroxymyristoyl)-D-glucosamine + acetate (LpxC is one of the key enzymes of bacterial lipid A biosynthesis, catalyzing the removal of the N-acetyl group of UD-3-O-((R)-3-hydroxymyristoyl)-N-acetylglucosamine. The lpxC gene is essential in Gram-negative bacteria but absent from mammalian genomes, making it an attractive target for antibacterial drug discovery)
Substrates and products: UDP-(2-acetamino)-2-deoxy-3-O-[2-(hexylamino)-1-methyl-2-oxoethyl]-D-glucopyranose + H2O -> UDP-2-amino-2-deoxy-3-O-[2-(hexylamino)-1-methyl-2-oxoethyl]-D-glucopyranose + acetate (a homogenous fluorescence-based assay is developed that uses UDP3-O-(N-hexyl-propionamide)-N-acetylglucosamine as a surrogate substrate. This surrogate can be prepared from commercially available UDP-GlcNAc by enzymatic conversion to UDP-MurNAc, which is then chemically coupled to n-hexylamine. Following the LpxC reaction, the free amine of the deacetylation product can be derivatized by fluorescamine, thus generating a fluorescent signal); UDP-3-O-((R)-3-hydroxymyristoyl)-N-acetylglucosamine + H2O -> UDP-3-O-((R)-3-hydroxymyristoyl)-D-glucosamine + acetate; UDP-3-O-(N-hexyl-propionamide)-N-acetylglucosamine + H2O -> ?
Metals and ions: Co2+ (0.1 mM, significantly enhances activity)
Activators (+): bovine serum albumin (addition of bovine serum albumin slightly increases activity)
Inhibitors (-): (4R)-2-(3,4-dimethoxy-5-propylphenyl)-N-hydroxy-4,5-dihydro-1,3-oxazole-4-carboxamide (i.e L-161,240); (4R)-N-hydroxy-2-(4-methoxyphenyl)-4,5-dihydro-1,3-oxazole-4-carboxamide (i.e. L-159,692); EDTA (5 mM, complete loss of activity); Zn2+ (0.1 mM, about 65% loss of activity)
IC50: 26 mM for (4R)-2-(3,4-dimethoxy-5-propylphenyl)-N-hydroxy-4,5-dihydro-1,3-oxazole-4-carboxamide (pH 6.0, 30°C, substrate: UDP-3-O-((R)-3-hydroxymyristoyl)-N-acetylglucosamine); 75 mM for (4R)-2-(3,4-dimethoxy-5-propylphenyl)-N-hydroxy-4,5-dihydro-1,3-oxazole-4-carboxamide (pH 6.0, 30°C, substrate: UDP3-O-(N-hexyl-propionamide)-N-acetylglucosamine); 2500 mM for (4R)-N-hydroxy-2-(4-methoxyphenyl)-4,5-dihydro-1,3-oxazole-4-carboxamide (pH 6.0, 30°C, substrate: UDP-3-O-((R)-3-hydroxymyristoyl)-N-acetylglucosamine); 2600 mM for (4R)-N-hydroxy-2-(4-methoxyphenyl)-4,5-dihydro-1,3-oxazole-4-carboxamide (pH 6.0, 30°C, substrate: UDP3-O-(N-hexyl-propionamide)-N-acetylglucosamine)
KM: 0.367 mM for UDP-(2-acetamino)-2-deoxy-3-O-[2-(hexylamino)-1-methyl-2-oxoethyl]-D-glucopyranose (pH 6.0, 30°C)
kcat: 0.36 s-1 for UDP-3-O-(N-hexyl-propionamide)-N-acetylglucosamine (pH 6.0, 30°C)
kcat/KM: 0.98 mM-1 s-1 for UDP-(2-acetamino)-2-deoxy-3-O-[2-(hexylamino)-1-methyl-2-oxoethyl]-D-glucopyranose (pH 6.0, 30°C)
Function: physiological function (LpxC is one of the key enzymes of bacterial lipid A biosynthesis, catalyzing the removal of the N-acetyl group of UDP-3-O-(R-3-hydroxymyristoyl)-N-acetylglucosamine. The lpxC gene is essential in Gram-negative bacteria but absent from mammalian genomes, making it an attractive target for antibacterial drug discovery)
Application: medicine (LpxC is one of the key enzymes of bacterial lipid A biosynthesis, catalyzing the removal of the N-acetyl group of UDP-3-O-(R-3-hydroxymyristoyl)-N-acetylglucosamine. The lpxC gene is essential in Gram-negative bacteria but absent from mammalian genomes, making it an attractive target for antibacterial drug discovery)
Names used: LpxC enzyme; UDP-3-O-(R-3-hydroxymyristoyl)-N-acetylglucosamine deacetylase

Clements, J.M.; Coignard, F.; Johnson, I.; Chandler, S.; Palan, S.; Waller, A.; Wijkmans, J.; Hunter, M.G. Antibacterial activities and characterization of novel inhibitors of LpxC (2002), Antimicrob. Agents Chemother., 46, 1793-1799.
Organisms: Escherichia coli, Escherichia coli D22
Protein: D22 [Escherichia coli, Escherichia coli D22]
Natural substrates and products: catalyzes the second step in the biosynthesis of lipid A [Escherichia coli, Escherichia coli D22]; UDP-3-O-((R)-3-hydroxymyristoyl)-N-acetylglucosamine + H2O -> UDP-3-O-((R)-3-hydroxymyristoyl)-D-glucosamine + acetate (natural substrate) [Escherichia coli, Escherichia coli D22]
Metals and ions: metalloenzyme [Escherichia coli]
Inhibitors (-): (R)-2-(4-bromophenylsulfonamido)-3-(5,8-dihydronaphthalen-2-yl)-N-hydroxypropanamide [Escherichia coli]; (R)-3-(5,8-dihydronaphthalen-2-yl)-N-hydroxy-2-(naphthalene-2-sulfonamido)propanamide [Escherichia coli]; (S)-N-(1-(2-(3,4-dimethoxy-5-propylphenyl)-4,5-dihydrooxazol-4-yl)vinyl)hydroxylamine [Escherichia coli]; (R)-2-(4-bromophenylsulfonamido)-3-(5,8-dihydronaphthalen-2-yl)-N-hydroxypropanamide and (R)-3-(5,8-dihydronaphthalen-2-yl)-N-hydroxy-2-(naphthalene-2-sulfonamido)propanamide show predominantly gram-negative activities, with activities against members of the Enterobacteriaceae, Serratia marcescens, Morganella morganii, Moraxella catarrhalis, Haemophilus influenzae, and Burkholderia cepacia. Neither compound showed activity against Pseudomonas aeruginosa; however, against a leaky Pseudomonas aeruginosa strain, some activity is seen with (R)-3-(5,8-dihydronaphthalen-2-yl)-N-hydroxy-2-(naphthalene-2-sulfonamido)propanamide. (R)-2-(4-bromophenylsulfonamido)-3-(5,8-dihydronaphthalen-2-yl)-N-hydroxypropanamide and (R)-3-(5,8-dihydronaphthalen-2-yl)-N-hydroxy-2-(naphthalene-2-sulfonamido)propanamide have little or no activity against the gram-positive bacteria tested [Escherichia coli]
IC50: 0.00016 mM for (R)-3-(5,8-dihydronaphthalen-2-yl)-N-hydroxy-2-(naphthalene-2-sulfonamido)propanamide [Escherichia coli]; 0.0004 mM for (R)-2-(4-bromophenylsulfonamido)-3-(5,8-dihydronaphthalen-2-yl)-N-hydroxypropanamide [Escherichia coli]; 0.00044 mM for (S)-N-(1-(2-(3,4-dimethoxy-5-propylphenyl)-4,5-dihydrooxazol-4-yl)vinyl)hydroxylamine [Escherichia coli]
Variants: I38T (lpxC gene) [Escherichia coli]; Escherichia coli mutants with decreased susceptibility to (R)-2-(4-bromophenylsulfonamido)-3-(5,8-dihydronaphthalen-2-yl)-N-hydroxypropanamide are selected [Escherichia coli]
Names used: LpxC [Escherichia coli]; UDP-3-O-(R-3-hydroxymyristoyl)-N-acetylglucosamine deacetylase [Escherichia coli]

Mdluli, K.E.; Witte, P.R.; Kline, T.; Barb, A.W.; Erwin, A.L.; Mansfield, B.E.; McClerren, A.L.; Pirrung, M.C.; Tumey, L.N.; Warrener, P.; Raetz, C.R.; Stover, C.K. Molecular validation of LpxC as an antibacterial drug target in Pseudomonas aeruginosa (2006), Antimicrob. Agents Chemother., 50, 2178-2184.
Organisms: Escherichia coli, Pseudomonas aeruginosa
Natural substrates and products: UDP-3-O-((R)-3-hydroxymyristoyl)-N-acetylglucosamine + H2O -> UDP-3-O-((R)-3-hydroxymyristoyl)-D-glucosamine + acetate [Escherichia coli]; UDP-3-O-((R)-3-hydroxymyristoyl)-N-acetylglucosamine + H2O -> UDP-3-O-((R)-3-hydroxymyristoyl)-D-glucosamine + acetate (by placing the lpxC gene of Pseudomonas aeruginosa under tight control of an arabinose-inducible promoter, the essentiality of LpxC activity for Pseudomonas aeruginosa is demonstrated) [Pseudomonas aeruginosa]
Substrates and products: UDP-3-O-((R)-3-hydroxymyristoyl)-N-acetylglucosamine + H2O -> UDP-3-O-((R)-3-hydroxymyristoyl)-D-glucosamine + acetate [Pseudomonas aeruginosa]
Inhibitors (-): (4R)-2-(3,4-dimethoxy-5-propylphenyl)-N-hydroxy-4,5-dihydro-1,3-oxazole-4-carboxamide (the inhibitor is active against a Pseudomonas aeruginosa construct in which the endogenous lpxC gene is inactivated and in which LpxC activity is supplied by the lpxC gene from Escherichia coli. An Escherichia coli construct in which growth is dependent on the Pseudomonas aeruginosa lpxC gene is resistant to the compound) [Escherichia coli]; (4R)-2-(3,4-dimethoxy-5-propylphenyl)-N-hydroxy-4,5-dihydro-1,3-oxazole-4-carboxamide is active against a Pseudomonas aeruginosa construct in which the endogenous lpxC gene is inactivated and in which LpxC activity is supplied by the lpxC gene from Escherichia coli. An Escherichia coli construct in which growth is dependent on the Pseudomonas aeruginosa lpxC gene is resistant to the compound [Pseudomonas aeruginosa]
Cloning: expression in Escherichia coli [Pseudomonas aeruginosa]; expression in Pseudomonas aeruginosa [Escherichia coli]
Names used: UDP-3-O-(R-3-hydroxymyristoyl)-GlcNAc deacetylase [Escherichia coli, Pseudomonas aeruginosa]

Anderson, M.S.; Robertson, A.D.; Macher, I.; Raetz, C.R. Biosynthesis of lipid A in Escherichia coli: identification of UDP-3-O-[(R)-3-hydroxymyristoyl]-alpha-D-glucosamine as a precursor of UDP-N2,O3-bis[(R)-3-hydroxymyristoyl]-alpha-D-glucosamine (1988), Biochemistry, 27, 1908-1917.
Organisms: Escherichia coli
Natural substrates and products: UDP-3-O-((R)-3-hydroxymyristoyl)-N-acetylglucosamine + H2O -> UDP-3-O-((R)-3-hydroxymyristoyl)-D-glucosamine + acetate (biosynthesis of lipid A in Gram negarive bacteria)
Substrates and products: UDP-3-O-((R)-3-hydroxymyristoyl)-N-acetylglucosamine + H2O -> UDP-3-O-((R)-3-hydroxymyristoyl)-D-glucosamine + acetate
Inhibitors (-): N-ethylmaleimide (1 mM, complete inhibition)
Localisation: cytoplasm

Jackman, J.E.; Raetz, C.R.; Fierke, C.A. UDP-3-O-(R-3-hydroxymyristoyl)-N-acetylglucosamine deacetylase of Escherichia coli is a zinc metalloenzyme (1999), Biochemistry, 38, 1902-1911.
Organisms: Escherichia coli
Natural substrates and products: UDP-3-O-((R)-3-hydroxymyristoyl)-N-acetylglucosamine + H2O -> UDP-3-O-((R)-3-hydroxymyristoyl)-D-glucosamine + acetate
Substrates and products: UDP-N-acetyl-alpha-D-glucosamine + H2O -> UDP-alpha-D-glucosamine + acetate (kcat/KM fo UDP-N-acetylglucosamine is 5000000-fold lower than the kcat/Km for UDP-3-O-((R)-3-hydroxymyristoyl)-N-acetylglucosamine)
Metals and ions: Co2+ (incubation of apo-LpxC (0.125 mM) with stoichiometric amounts of Mn2+, Co2+, and Ni2+ reactivates apo-LpxC to varying degrees (Co2+, Ni2+ > Zn2+ > Mn2+)); Mn2+ (incubation of apo-LpxC (0.125 mM) with stoichiometric amounts of Mn2+, Co2+, and Ni2+ reactivates apo-LpxC to varying degrees (Co2+, Ni2+ > Zn2+ > Mn2+)); Ni2+ (incubation of apo-LpxC (0.125 mM) with stoichiometric amounts of Mn2+, Co2+, and Ni2+ reactivates apo-LpxC to varying degrees (Co2+, Ni2+ > Zn2+ > Mn2+)); Zn2+ (incubation of apo-LpxC (0.125 mM) with stoichiometric amounts of Mn2+, Co2+, and Ni2+ reactivates apo-LpxC to varying degrees (Co2+, Ni2+ > Zn2+ > Mn2+)); Zn2+ (LpxC is a metalloenzyme that requires bound Zn2+ for optimal activity. The actual concentration of bound Zn2+ varies with different enzyme preparations from 1.3-3.2 mol of Zn2+/mol of LpxC with an average Zn2+ content of about 2 mol of Zn2+/mol of LpxC. No other bound metal ions are detected in purified LpxC. The bound Zn2+ can be removed from LpxC by incubation with DPA, and the bound zinc ions can be easily reconstituted by incubation with Zn2+. Reconstitution of LpxC in presence of Cd2+, Ca2+, Cu2+, or Mg2+ is equal to or below the activity of apo-LpxC, indicating that these metal ions are ineffective at substituting for Zn2+. Incubation of apo-LpxC (0.125 mM) with stoichiometric amounts of Mn2+, Co2+, and Ni2+ reactivates apo-LpxC to varying degrees (Co2+, Ni2+ > Zn2+ > Mn2+))
Inhibitors (-): dipicolinic acid (0.02 mM, complete inhibition); EDTA (t1/2: 4 min at 0.005 mM EDTA at 1 °C); incubation of 10 nM LpxC in buffer without bovine serum albumin for 30 min completely inactivates the enzyme. When this enzyme is diluted further (4fold) into buffer containing 1 mg/ml bovine serum albumin, 100% of the activity is restored when assayed after a 2 h incubation. High concentrations of LpxC in the assays can eliminate the requirement of bovine serum albumin; Zn2+
IC50: 0.007 mM for Zn2+ (40 mM Bis-Tris, pH 6 at 1°C); 0.024 mM for Zn2+ (40 mM Bis-Tris, pH 5.5 at 30°C)
KM: 0.0006 mM for UDP-3-O-((R)-3-hydroxymyristoyl)-N-acetylglucosamine (pH 5.7, 1°C); 0.0021 mM for UDP-3-O-((R)-3-hydroxymyristoyl)-N-acetylglucosamine (pH 5.5, 30°C)
kcat: 0.09 s-1 for UDP-3-O-((R)-3-hydroxymyristoyl)-N-acetylglucosamine (pH 5.7, 1°C); 3.3 s-1 for UDP-3-O-((R)-3-hydroxymyristoyl)-N-acetylglucosamine (pH 5.5, 30°C)
kcat/KM: 0.00028 mM-1 s-1 for UDP-N-acetylglucosamine (pH 5.7, 30°C); 140 mM-1 s-1 for UDP-3-O-((R)-3-hydroxymyristoyl)-N-acetylglucosamine (pH 5.7, 1°C); 1500 mM-1 s-1 for UDP-3-O-((R)-3-hydroxymyristoyl)-N-acetylglucosamine (pH 5.5, 30°C)
Names used: UDP-3-O-(R-3-hydroxymyristoyl)-N-acetylglucosamine deacetylase

Jackman, J.E.; Raetz, C.R.; Fierke, C.A. Site-directed mutagenesis of the bacterial metalloamidase UDP-(3-O-acyl)-N-acetylglucosamine deacetylase (LpxC). Identification of the zinc binding site (2001), Biochemistry, 40, 514-523.
Organisms: Aquifex aeolicus, Escherichia coli
Natural substrates and products: UDP-3-O-((R)-3-hydroxymyristoyl)-N-acetylglucosamine + H2O -> UDP-3-O-((R)-3-hydroxymyristoyl)-D-glucosamine + acetate (LpxC catalyzes a step in the biosynthesis of lipid A in Gram-negative bacteria) [Escherichia coli, Aquifex aeolicus]
Substrates and products: UDP-3-O-((R)-3-hydroxymyristoyl)-N-acetylglucosamine + H2O -> UDP-3-O-((R)-3-hydroxymyristoyl)-D-glucosamine + acetate [Escherichia coli, Aquifex aeolicus]
Metals and ions: Zn2+ (the low activity of LpxC variants at positions H79 and H238, coupled with the ability of Zn2+ to stimulate the activity of these enzymes and the low Zn2+ content of the purified variant enzymes suggests that these residues directly coordinate a catalytic Zn2+ in LpxC. The variants with alanine substituted at H265 or D246 also exhibit large decreases in LpxC activity, suggesting that one of these residues may constitute a third protein ligand to the active-site Zn2+) [Escherichia coli]; Zn2+ (wild-type enzyme contains 0.98 mg of Zn2+ per g of protein. The low activity of LpxC variants at positions H79 and H238, coupled with the ability of Zn2+ to stimulate the activity of these enzymes and the low Zn2+ content of the purified variant enzymes suggests that these residues directly coordinate a catalytic Zn2+ in LpxC. The variants with alanine substituted at H265 or D246 also exhibit large decreases in LpxC activity, suggesting that one of these residues may constitute a third protein ligand to the active-site Zn2+) [Aquifex aeolicus]
Inhibitors (-): Zn2+ [Aquifex aeolicus]
Specific activity: 0.84 µmol/min/mg [Escherichia coli, Aquifex aeolicus]
Variants: D105A (expressed to level comparable to wild-type LpxC. The extract overexpressing LpxC exhibits about 56% of the specific activity of the wild-type extract) [Aquifex aeolicus]; D105N (expressed to level comparable to wild-type LpxC. The extract overexpressing LpxC exhibits about 67% of the specific activity of the wild-type extract) [Aquifex aeolicus]; D105S (expressed to level comparable to wild-type LpxC. The extract overexpressing LpxC exhibits about 78% of the specific activity of the wild-type extract) [Aquifex aeolicus]; D242A (expressed to level comparable to wild-type LpxC. The extract overexpressing LpxC exhibits about 9.5% of the specific activity of the wild-type extract) [Escherichia coli]; D242Q (expressed to level comparable to wild-type LpxC. The extract overexpressing LpxC exhibits about 0.04% of the specific activity of the wild-type extract) [Escherichia coli]; D246A (expressed to level comparable to wild-type LpxC. The extract overexpressing LpxC exhibits about 0.001% of the specific activity of the wild-type extract. Contains 64% Fe2+ compared to wild-type Zn2+ content) [Aquifex aeolicus]; D246A (expressed to level comparable to wild-type LpxC. The extract overexpressing LpxC exhibits about 0.06% of the specific activity of the wild-type extract) [Escherichia coli]; D246N (expressed to level comparable to wild-type LpxC. The extract overexpressing LpxC exhibits about 3.5% of the specific activity of the wild-type extract) [Aquifex aeolicus]; D246S (expressed to level comparable to wild-type LpxC. The extract overexpressing LpxC exhibits about less than 0.0005% of the specific activity of the wild-type extract) [Aquifex aeolicus]; E100A (expressed to level comparable to wild-type LpxC. The extract overexpressing LpxC exhibits about 72% of the specific activity of the wild-type extract) [Aquifex aeolicus]; E100N (expressed to level comparable to wild-type LpxC. The extract overexpressing LpxC exhibits about 61% of the specific activity of the wild-type extract) [Aquifex aeolicus]; E100S (expressed to level comparable to wild-type LpxC. The extract overexpressing LpxC exhibits about 83% of the specific activity of the wild-type extract) [Aquifex aeolicus]; E234A (expressed to level comparable to wild-type LpxC. The extract overexpressing LpxC exhibits about 4.8% of the specific activity of the wild-type extract) [Aquifex aeolicus]; E234N (expressed to level comparable to wild-type LpxC. The extract overexpressing LpxC exhibits about less than 0.0005% of the specific activity of the wild-type extract) [Aquifex aeolicus]; E234S (expressed to level comparable to wild-type LpxC. The extract overexpressing LpxC exhibits about 6.7% of the specific activity of the wild-type extract) [Aquifex aeolicus]; E78A (expressed to level comparable to wild-type LpxC. The extract overexpressing LpxC exhibits about 0.1% of the specific activity of the wild-type extract) [Escherichia coli]; E78A (expressed to level comparable to wild-type LpxC. The extract overexpressing LpxC exhibits about 9.8% of the specific activity of the wild-type extract. Contains 28% Fe2+ compared to wild-type Zn2+ content. The specific activity of the E78A LpxC variant is neither inhibited nor activated by the addition of up to 1 mM Zn2+) [Aquifex aeolicus]; E78Q (expressed to level comparable to wild-type LpxC. The extract overexpressing LpxC exhibits about 0.03% of the specific activity of the wild-type extract) [Escherichia coli]; E78Q (expressed to level comparable to wild-type LpxC. The extract overexpressing LpxC exhibits about less than 0.0005% of the specific activity of the wild-type extract) [Aquifex aeolicus]; H19A (expressed to level comparable to wild-type LpxC. The extract overexpressing LpxC exhibits about 0.07% of the specific activity of the wild-type extract.) [Escherichia coli]; H19A (expressed to level comparable to wild-type LpxC. The extract overexpressing LpxC exhibits about 5% of the specific activity of the wild-type extract. Contains 51% Fe2+ compared to wild-type Zn2+ content) [Aquifex aeolicus]
Variants: H19Q (expressed to level comparable to wild-type LpxC. The extract overexpressing LpxC exhibits about 1.1% of the specific activity of the wild-type extract) [Escherichia coli]; H19Q (expressed to level comparable to wild-type LpxC. The extract overexpressing LpxC exhibits about 45% of the specific activity of the wild-type extract) [Aquifex aeolicus]; H19Y (expressed to level comparable to wild-type LpxC. The extract overexpressing LpxC exhibits about 0.5% of the specific activity of the wild-type extract) [Escherichia coli]; H19Y (expressed to level comparable to wild-type LpxC. The extract overexpressing LpxC exhibits about 4.4% of the specific activity of the wild-type extract) [Aquifex aeolicus]; H238A (expressed to level comparable to wild-type LpxC. The extract overexpressing LpxC exhibits about 0.09% of the specific activity of the wild-type extract) [Escherichia coli]; H238A (expressed to level comparable to wild-type LpxC. The extract overexpressing LpxC exhibits about 0.1% of the specific activity of the wild-type extract. Extract overexpressing H238A is stimulated approximately 20fold by the addition of ZnSO4) [Aquifex aeolicus]; H265A (expressed to level comparable to wild-type LpxC. The extract overexpressing LpxC exhibits about 0.03% of the specific activity of the wild-type extract) [Escherichia coli]; H265Q (expressed to level comparable to wild-type LpxC. The extract overexpressing LpxC exhibits about 0.02% of the specific activity of the wild-type extract) [Escherichia coli]; H265Q (expressed to level comparable to wild-type LpxC. The extract overexpressing LpxC exhibits about less than 0.0005% of the specific activity of the wild-type extract) [Aquifex aeolicus]; H79A (expressed to level comparable to wild-type LpxC. The extract overexpressing LpxC exhibits about 0.006% of the specific activity of the wild-type extract. Contains 10% Fe2+ compared to wild-type Zn2+ content. Extract overexpressing H79A is stimulated approximately 20fold by the addition of ZnSO4) [Aquifex aeolicus]; H79A (expressed to level comparable to wild-type LpxC. The extract overexpressing LpxC exhibits about 0.04% of the specific activity of the wild-type extract) [Escherichia coli]; H79Q (expressed to level comparable to wild-type LpxC. The extract overexpressing LpxC exhibits about 0.008% of the specific activity of the wild-type extract) [Aquifex aeolicus]; H79Q (expressed to level comparable to wild-type LpxC. The extract overexpressing LpxC exhibits about 0.08% of the specific activity of the wild-type extract) [Escherichia coli]
pH optimum: 5.5 (assay at) [Aquifex aeolicus]; 5.9 (assay at) [Escherichia coli]
Temperature optimum: 30 °C (assay at) [Escherichia coli]; 60 °C (assay at) [Aquifex aeolicus]
Thermal stability: 30 °C (6 h, stable) [Escherichia coli]; 60 °C (stable for up to 20 min) [Aquifex aeolicus]
Cloning: overepression of LpxC variants in Escherichia coli [Escherichia coli, Aquifex aeolicus]
Names used: LpxC protein [Escherichia coli, Aquifex aeolicus]; UDP-(3-O-acyl)-N-acetylglucosamine deacetylase [Escherichia coli, Aquifex aeolicus]

Coggins, B.E.; McClerren, A.L.; Jiang, L.; Li, X.; Rudolph, J.; Hindsgaul, O.; Raetz, C.R.; Zhou, P. Refined solution structure of the LpxC-TU-514 complex and pKa analysis of an active site histidine: insights into the mechanism and inhibitor design (2005), Biochemistry, 44, 1114-1126.
Organisms: Aquifex aeolicus
Protein: lpxC (O67648)
Natural substrates and products: UDP-3-O-((R)-3-hydroxymyristoyl)-N-acetylglucosamine + H2O -> UDP-3-O-((R)-3-hydroxymyristoyl)-D-glucosamine + acetate (LpxC catalyzes the first committed step in the biosynthesis of lipid A, the hydrophobic anchor of lipopolysaccharide (LPS) that constitutes the outermost monolayer of Gram-negative bacteria. As LpxC is crucial for the survival of Gram-negative organisms and has no sequence homology to known mammalian deacetylases or amidases)
Substrates and products: UDP-3-O-((R)-3-hydroxymyristoyl)-N-acetylglucosamine + H2O -> UDP-3-O-((R)-3-hydroxymyristoyl)-D-glucosamine + acetate
Inhibitors (-): 1,5-anhydro-2-C-(carboxymethyl-N-hydroxyamide)-2-deoxy-3-O-myristoyl-D-glucitol (synthesis of the 13C-labeled substrate-analogue inhibitor, and the subsequent refinement of the solution structure of the LpxC-inhibitor complex using residual dipolar couplings. Structural basis for the design of more potent LpxC inhibitors. The best LpxC inhibitors should contain: (1) a zinc-chelating group situated between two hydrophobic molecular moieties and (2) a negatively charged group or polar group capable of forming salt bridges or hydrogen bonds with the basic patch. For the hydrophobic fragment to fit within the hydrophobic passage, a linear chemical group without branches is preferable and the total length from the hydroxamate group (which presumably binds Zn2+) to the terminal end of the linear fragment should be less than 15 A. Any hydrophobic group with a length beyond 15 A might require flexibility to fit the curved surface extending the hydrophobic passage, where the terminal methyl and the last two methylene groups of the 1,5-anhydro-2-C-(carboxymethyl-N-hydroxyamide)-2-deoxy-3-O-myristoyl-D-glucitol acyl chain are located)
Names used: LpxC deacetylase; UDP-3-O-acyl-N-acetylglucosamine deacetylase

McClerren, A.L.; Endsley, S.; Bowman, J.L.; Andersen, N.H.; Guan, Z.; Rudolph, J.; Raetz, C.R. A slow, tight-binding inhibitor of the zinc-dependent deacetylase LpxC of lipid A biosynthesis with antibiotic activity comparable to ciprofloxacin (2005), Biochemistry, 44, 16574-16583.
Organisms: Aquifex aeolicus, Escherichia coli, Escherichia coli R477
Protein: R477 [Escherichia coli, Escherichia coli R477]
Substrates and products: UDP-3-O-((R)-3-hydroxymyristoyl)-N-acetylglucosamine + H2O -> UDP-3-O-((R)-3-hydroxymyristoyl)-D-glucosamine + acetate [Escherichia coli, Aquifex aeolicus, Escherichia coli R477]
Metals and ions: Zn2+ (dependent) [Escherichia coli, Aquifex aeolicus]
Inhibitors (-): (3R,5R)-3-hydroxy-5-(2-(hydroxyamino)-2-oxoethyl)-2-(hydroxymethyl)tetrahydro-2H-pyran-4-yl tetradecanoate (substrate-analog LpxC inhibitor, possesses little or no antibacterial activity, because it probably cannot penetrate the Gram-negative cell envelope) [Aquifex aeolicus, Escherichia coli]; (R)-3-(5,8-dihydronaphthalen-2-yl)-N-hydroxy-2-(naphthalene-2-sulfonamido)propanamide [Aquifex aeolicus, Escherichia coli]; (S)-N-(1-(2-(3,4-dimethoxy-5-propylphenyl)-4,5-dihydrooxazol-4-yl)vinyl)hydroxylamine [Aquifex aeolicus]; (S)-N-(1-(2-(3,4-dimethoxy-5-propylphenyl)-4,5-dihydrooxazol-4-yl)vinyl)hydroxylamine (phenyloxazoline hydroxamic acid, competitive inhibitor in Escherichia coli, not active as an antibiotic against Aquifex aeolicus, Pseudomonas aeruginosa and other clinically important pathogens) [Escherichia coli]; Ciprofloxacin [Aquifex aeolicus, Escherichia coli]; (S)-N-(1-(2-(3,4-dimethoxy-5-propylphenyl)-4,5-dihydrooxazol-4-yl)vinyl)hydroxylamine, phenyloxazoline hydroxamic acid, competitive inhibitor in Escherichia coli, not active as an antibiotic against Aquifex aeolicus, Pseudomonas aeruginosa and other clinically important pathogens [Aquifex aeolicus]; N-((2S,3R)-3-hydroxy-1-(hydroxyamino)-1-oxobutan-2-yl)-4-((4-(morpholinomethyl)phenyl)ethynyl)benzamide (N-aroyl-L-threonine hydroxamic acid, antibiotic activity comparable to ciprofloxacin, slow, tight-binding LpxC inhibitor) [Aquifex aeolicus, Escherichia coli]; tobramycin [Aquifex aeolicus, Escherichia coli]
Ki: for (S)-N-(1-(2-(3,4-dimethoxy-5-propylphenyl)-4,5-dihydrooxazol-4-yl)vinyl)hydroxylamine (Ki value is higher than 500 microM) [Aquifex aeolicus]; 0.000002 mM for N-((2S,3R)-3-hydroxy-1-(hydroxyamino)-1-oxobutan-2-yl)-4-((4-(morpholinomethyl)phenyl)ethynyl)benzamide [Escherichia coli, Aquifex aeolicus]; 0.00002 mM for (R)-3-(5,8-dihydronaphthalen-2-yl)-N-hydroxy-2-(naphthalene-2-sulfonamido)propanamide [Escherichia coli]; 0.00005 mM for (S)-N-(1-(2-(3,4-dimethoxy-5-propylphenyl)-4,5-dihydrooxazol-4-yl)vinyl)hydroxylamine (Escherichia coli) [Escherichia coli]; 0.00065 mM for (3R,5R)-3-hydroxy-5-(2-(hydroxyamino)-2-oxoethyl)-2-(hydroxymethyl)tetrahydro-2H-pyran-4-yl tetradecanoate (pH 5.5) [Aquifex aeolicus]; 0.00065 mM for (3R,5R)-3-hydroxy-5-(2-(hydroxyamino)-2-oxoethyl)-2-(hydroxymethyl)tetrahydro-2H-pyran-4-yl tetradecanoate (Escherichia coli and Aquifex aeolicus, pH 5.5) [Escherichia coli]
Variants: G17S (partially-inactivated LpxC mutant G17S) [Escherichia coli]
pH optimum: 7.4 (assay at) [Escherichia coli, Aquifex aeolicus]
Temperature optimum: 30 °C (assay at) [Escherichia coli, Aquifex aeolicus]
Application: drug development (lipid A is an essential component of the outer membranes of most Gram-negative bacteria, making LpxC an attractive target for antibiotic design) [Escherichia coli, Aquifex aeolicus]
Names used: LpxC [Escherichia coli, Aquifex aeolicus]